MNXR157811: Monoglucosyldiacylglycerol epimerase(18:1(9Z)/16:0)

Reaction: 1,2-Diacyl-3-O-(beta-D-glucopyranosyl)-sn-glycerol(18:1(9Z)/16:0) = Monogalactosyldiacylglycerol (1-(9Z)-octadecenoyl,2-hexadecanoyl, 18:1(9Z)/16:0)
Not balanced or not checked.
Compounds:
- 1,2-Diacyl-3-O-(beta-D-glucopyranosyl)-sn-glycerol(18:1(9Z)/16:0) (MNXM1093043; biggM:glcdg1819Z160)
- Monogalactosyldiacylglycerol (1-(9Z)-octadecenoyl,2-hexadecanoyl, 18:1(9Z)/16:0) (MNXM146593; biggM:mgdg1819Z160)

The same reaction in each source database:
- BiGG GLUDGE_OLE_PALM (Monoglucosyldiacylglycerol epimerase(18:1(9Z)/16:0)): Monogalactosyldiacylglycerol (1-(9Z)-octadecenoyl,2-hexadecanoyl, 18:1(9Z)/16:0) = 1,2-Diacyl-3-O-(beta-D-glucopyranosyl)-sn-glycerol(18:1(9Z)/16:0)
